L-threonine degradation II

Organism: Escherichia coli K-12 MG1655
Source: EcoCyc 27.1

Identifier: THREONINE-DEG2-PWY
Synonyms: threonine dehydrogenase pathway; TDG pathway
Pathway class: Threonine Degradation
Part of: superpathway of L-threonine metabolism
Linked pathways: glycine -> L-serine + a tetrahydrofolate-glutamate <=> glycine + a 5,10-methylene-tetrahydrofolate + H2O -> glycine cleavage
Evidence: experimental
References: PMID 728468, 5821726, 334738, 6413491, 7548

Summary:
General Background

Microorganisms and mammals share two of the major, initial routes for threonine degradation. In the first route threonine is catabolized by catabolic threonine dehydratase (EC 4.3.1.19) to ammonia and 2-oxobutanoate. A biosynthetic version of this enzyme also occurs (see threonine deaminase) [PMID 13405870]. In the second route threonine is catabolized by threonine dehydrogenase (EC 1.1.1.103) to form 2-amino-3-oxobutanoate, which is mainly cleaved by 2-amino-3-ketobutyrate CoA ligase, forming glycine and acetyl-CoA. The 2-amino-3-oxobutanoate can also be spontaneously converted to aminoacetone, which may be further metabolized to methylglyoxal (see L-threonine degradation III (to methylglyoxal)). A third route has been demonstrated in several bacteria and fungi. This route is based on the enzyme low-specificity L-threonine aldolase (EC 4.1.2.5), which cleaves threonine directly into glycine and acetaldehyde.

Escherichia. coli has been shown to assimilate nitrogen from some (but not all) amino acids, as well as agmatine, γ-aminobutyrate and the polyamines putrescine and spermidine. These nitrogen sources are used to generate glutamate and glutamine, the major intracellular nitrogen donors. Some nitrogen sources, such as aspartate, can generate glutamate by transamination (see aspartate aminotransferase). Others, such as proline and arginine, produce glutamate as end products (glutamate generating amino acids) (see proline degradation and L-arginine degradation II (AST pathway)). Other nitrogen sources, such as serine, require ammonia production for glutamate synthesis (ammonia generating amino acids) (see L-serine degradation). Ammonia generation is required for glutamine synthesis (see L-glutamine biosynthesis I).

In E. coli a low intracellular level of ammonia results in low intracellular glutamine and induction of the nitrogen-regulated (Ntr) response that involves response regulators DNA-binding transcriptional dual regulator NtrC and protein histidine kinase NtrB. The Ntr response functions in ammonia assimilation, nitrogen scavenging and metabolic coordination.

E. coli has three systems that can transport threonine: SstT DAACS transporter [PMID 12097162], branched chain amino acid / phenylalanine ABC transporter [PMID 4583203], and threonine/serine:H+ symporter TdcC [PMID 2115866]. Although E. coli can use threonine, glycine, or serine as a nitrogen source, efficient serine or threonine utilization requires amino acid supplementation. Leucine supplementation is required for the use of threonine as a nitrogen source in pathways utilizing threonine dehydrogenase (TDH) which is induced by leucine [PMID 334738] (see L-threonine degradation II and L-threonine degradation III (to methylglyoxal)). TDH is is a major route for threonine degradation in E. coli. A minor pathway is shown in L-threonine degradation IV and an anaerobic pathway is shown in L-threonine degradation I.

Reviews: Reitzer, L. (2005) "Catabolism of Amino Acids and Related Compounds" EcoSal 3.4.7 and [PMID 12730324]

About This Pathway

As noted above, this pathway is considered to be the major route for threonine degradation in E. coli. The first reaction in this pathway involves the NAD+-dependent oxidation of threonine to 2-amino-3-oxobutanoate (2-amino-3-ketobutyrate) catalyzed by the enzyme threonine dehydrogenase (TDH). The 2-amino-3-oxobutanoate is then converted to glycine by the enzyme 2-amino-3-ketobutyrate CoA ligase. Glycine serves as the actual nitrogen donor in this pathway by its conversion to serine and the deamination of serine (see below). TDH is formed aerobically in cells grown in synthetic medium with glucose, and its activity is increased with L-leucine supplementation [PMID 334738]. In contrast, the enzyme catabolic threonine dehydratase (TdcB, threonine deaminase (biodegradative)) which forms 2-oxobutanoate and ammonia under anaerobic conditions is involved in pathway L-threonine degradation I.

The product of the TDH reaction, 2-amino-3-oxobutanoate (2-amino-3-ketobutyrate) can also be nonenzymatically decarboxylated to aminoacetone as shown in pathway L-threonine degradation III (to methylglyoxal). 

The pathway shown here allows threonine utilization as a nitrogen source and as a carbon source and it also functions as a glycine source (see Reitzer review below). It has also been characterized as an alternate pathway for serine biosynthesis in E. coli [PMID 3108237]. Glycine produced in this pathway can be catabolized by the glycine cleavage as shown in the pathway link. In addition, studies of E. coli K-12 using glycine as a sole nitrogen source suggested that glycine is converted to serine by the reversible serine hydroxymethyltransferase-catalyzed reaction (as shown in the reaction link) followed by serine deamination to produce pyruvate and ammonia [PMID 764875, 334738] (see pathway L-serine degradation). Thus, during threonine catabolism, ammonia from serine acts as the nitrogen donor [PMID 334738]. Although this pathway has been shown to be reversible in vitro, its in vivo role is in threonine catabolism [PMID 8407827].

Review: Reitzer, L. (2005) "Catabolism of Amino Acids and Related Compounds" EcoSal 3.4.7

Reactions in order:
1. L-threonine + NAD+ => L-2-amino-3-oxobutanoate + NADH + H+ (EC 1.1.1.103; THREODEHYD-RXN)
   part of the overall reaction L-threonine + NAD+ => aminoacetone + CO2 + NADH
   enzyme: L-threonine dehydrogenase, encoded by yiaY (b3589); Km 1-butanol 8.02 µM, ethanol 222.5 µM, L-threonine 11.29 µM; evidence: experimental, PMID 24651643
   enzyme: threonine dehydrogenase, encoded by tdh (b3616); cofactors: Fe2+, Zn2+; activated by Mn2+, Cd2+; inhibited by Ag2+, 5,5'-dithio-bis-2-nitrobenzoate, 2-mercaptoethanol, cyclohexane-1,2-dione, phenylglyoxal, 2,3-pentane-dione, Cu2+, Be2+, Hg2+, p-mercuribenzoate, diacetyl, Ni2+; Km L-threonine 6500 µM, NAD+ 270 µM; kcat L-threonine 88 /s; evidence: experimental, PMID 6780553, 22411989. Note: The enzyme was specific for NAD+ although it could also utilize several analogs of NAD+. NADP+ was inactive as a cofactor [PMID 6780553].
2. L-2-amino-3-oxobutanoate + coenzyme A <=> glycine + acetyl-CoA (EC 2.3.1.29; AKBLIG-RXN)
   enzyme: 2-amino-3-ketobutyrate CoA ligase, encoded by kbl (b3617); cofactors: pyridoxal 5'-phosphate; inhibited by diacetyl, Hg2+, Cu2+, phenylglyoxal, coenzyme A (competitive), 4-(oxoacetyl)phenoxyacetate, L-cysteine, L-dithiothreitol, aminomethylphosphonate, aminomalonate (competitive), cyclohexane-1,2-dione, Cd2+, glutathione, coenzyme A; Km acetyl-CoA 59 µM, glycine 12000 µM; kcat L-2-amino-3-oxobutanoate 83.3333 /s, acetyl-CoA 1.66667 /s; evidence: experimental, PMID 3117785, 8407827. Note: The enzymatic activity can be assayed in both directions in vitro and was shown to function in both directions in vivo [PMID 8407827].  The enzyme activity was assayed in the reverse direction as the amount of coenzyme A released by the condensation of acetyl-CoA with glycine. No activity was seen with valeryl-CoA, succinyl-CoA, or glutaryl-CoA. The enzyme was specific for glycine and no activity was seen with glycinamide, glycine methylester, 2-aminoethanol, aminomethylphosphonic acid, aminomalonate, L-alanine, L-serine, L-threonine, L-valine, or L-leucine. Varying degrees of inhibition were seen with the divalent cations Mn2+, Ni2+ Ca2+ Sr2+ Ba2+ Zn2+ Hg2+ Cu2+ and Cd2+, with the latter three showing strongest inhibition [PMID 3117785].  The enzyme was also shown to have L-threonine aldolase activity, cleaving L-threonine to acetaldehyde and glycine. Although the Km for glycine (ligase activity) was 10 mM and the Km for L-threonine (aldolase activity) was 0.9 mM, the Vmax values were 2.5 μmol of CoA released/min per mg for the ligase activity versus 0.014 μmol of acetaldehyde formed (NADH oxidized)/min per mg for the aldolase activity [PMID 8343529].

Genes (3): yiaY, tdh, kbl
